MNXR133337: beta-lactamase

Reaction: cefaloridine (MNXM45946) + H2O (WATER) = Substituted beta-amino acid (MNXM740674)
Not balanced or not checked.
EC numbers: 3.5.2.6 (beta-lactamase)

The same reaction in each source database:
- SABIO-RK 7267: H2O + Cephaloridine = Substituted beta-amino acid
- SABIO-RK 9756: H2O + Cephaloridin = Substituted beta-amino acid
